MNXR163072: Transport of TrpIleLys, Extracellular

Reaction: PMF [side 1] + Tryptophanyl-Isoleucyl-Lysine [side 1] = PMF [side 2] + Tryptophanyl-Isoleucyl-Lysine [side 2]
Mass and charge balanced. Transport between compartments.
Compounds:
- PMF (MNXM01; mnx:PMF), H, charge 1, SMILES [H+]
- Tryptophanyl-Isoleucyl-Lysine (MNXM744938; biggM:trpilelys), C23H36N5O4, charge 1, SMILES CCC(C)[C@H](NC(=O)[C@H](N)CC1=CNC2=C1C=CC=C2)C(=O)N[C@H](CCCC[NH3+])C(=O)O

The same reaction in each source database:
- BiGG TRPILELYSt (Transport of TrpIleLys, Extracellular): H+ [cytosol] + Tryptophanyl-Isoleucyl-Lysine [cytosol] = H+ [extracellular] + Tryptophanyl-Isoleucyl-Lysine [extracellular]
